# phosphoenolpyruvate---glycerone phosphotransferase
EC 2.7.1.121
Class: Transferases > Transferring phosphorus-containing groups > Phosphotransferases with an alcohol group as acceptor
Systematic name: phosphoenolpyruvate:glycerone phosphotransferase

## Reaction
phosphoenolpyruvate + glycerone = pyruvate + glycerone phosphate

## Reactions in KEGG
Phosphoenolpyruvate + Glycerone <=> Pyruvate + Glycerone phosphate (R01012)

## Substrates
phosphoenolpyruvate; glycerone

## Products
pyruvate; glycerone phosphate

## Pathways
Glycerolipid metabolism (map00561)
Metabolic pathways (map01100)

## Orthologs
phosphoenolpyruvate---glycerone phosphotransferase subunit DhaK (dhaK, K05878): E. coli dhaK
phosphoenolpyruvate---glycerone phosphotransferase subunit DhaL (dhaL, K05879): E. coli dhaL
phosphoenolpyruvate---glycerone phosphotransferase subunit DhaM (dhaM, K05881): E. coli dhaM

## History
EC 2.7.1.121 created 1989

## References
Jin RZ and Lin EC. An inducible phosphoenolpyruvate: dihydroxyacetone phosphotransferase system in Escherichia coli. J Gen Microbiol 130:83-8 (1984) PMID:6368745
